Vitamin B2 (riboflaavin) biosynthesis in Levilactobacillus brevis
Subsystem of Ankrah2021 - Genome scale metabolic model of Drosophila gut microbe Lactobacillus brevis (BioModels MODEL2002040005), a genome-scale metabolic model of Levilactobacillus brevis. It holds 8 reactions and 10 genes.

1. GTP cyclohydrolase II (GTPCII), EC 3.5.4.25
   GTP + 3 H2O → 2,5-Diamino-6-(ribosylamino)-4-(3H)-pyrimidinone 5-phosphate + Formate + 2 H+ + Diphosphate  (cytoplasm)
   Genes: LbDm2_2683

2. Diaminohydroxyphosphoribosylaminopyrimidine deaminase (DHPPDA), EC 3.5.4.26
   2,5-Diamino-6-(ribosylamino)-4-(3H)-pyrimidinone 5-phosphate + H2O + H+ → 5-Amino-6-(5-phosphoribosylamino)uracil + Ammonium  (cytoplasm)
   Genes: LbDm2_2685

3. 5-amino-6-(5-phosphoribosylamino)uracil reductase (APRAUR), EC 1.1.1.193
   5-Amino-6-(5-phosphoribosylamino)uracil + H+ + NADPH → 5-Amino-6-(5-phosphoribitylamino)uracil + NADP+  (cytoplasm)
   Genes: LbDm2_2685

4. Pyrimidine phosphatase (PMDPHT), EC 3.1.3.-
   5-Amino-6-(5-phosphoribitylamino)uracil + H2O → 4-(1-D-Ribitylamino)-5-aminouracil + Phosphate  (cytoplasm)
   Genes: LbDm2_0226 or LbDm2_1557 or LbDm2_0965 or LbDm2_0387 or LbDm2_2333

5. Riboflavin synthase (RBFSa), EC 2.5.1.78
   4-(1-D-Ribitylamino)-5-aminouracil + 3,4-dihydroxy-2-butanone 4-phosphate → 6,7-Dimethyl-8-(1-D-ribityl)lumazine + 2 H2O + Phosphate  (cytoplasm)
   Genes: LbDm2_2682

6. Riboflavin synthase (RBFSb), EC 2.5.1.9
   2 6,7-Dimethyl-8-(1-D-ribityl)lumazine → 4-(1-D-Ribitylamino)-5-aminouracil + Riboflavin  (cytoplasm)
   Genes: LbDm2_2684

7. Riboflavin kinase (RBFK), EC 2.7.1.26
   ATP + Riboflavin → ADP + FMN + H+  (cytoplasm)
   Genes: LbDm2_0050

8. 3,4-Dihydroxy-2-butanone-4-phosphate synthase (DB4PS), EC 4.1.99.12
   D-Ribulose 5-phosphate → 3,4-dihydroxy-2-butanone 4-phosphate + Formate + H+  (cytoplasm)
   Genes: LbDm2_2683

Genes: LbDm2_2683, LbDm2_2685, LbDm2_0226, LbDm2_1557, LbDm2_0965, LbDm2_0387, LbDm2_2333, LbDm2_2682, LbDm2_2684, LbDm2_0050